8-hydroxy-7-methoxyflavone + S-adenosyl-L-methionine = 7,8-dimethoxyflavone + S-adenosyl-L-homocysteine + H(+)
Rhea reaction RHEA:73131

Participants:
- 8-hydroxy-7-methoxyflavone: CHEBI:192766; formula C16H12O4, charge 0; SMILES COc1ccc2c(=O)cc(-c3ccccc3)oc2c1O
- S-adenosyl-L-methionine [S-adenosyl-L-methionine zwitterion]: CHEBI:59789; formula C15H23N6O5S, charge 1; SMILES C[S+](CC[C@H]([NH3+])C(=O)[O-])C[C@H]1O[C@@H](n2cnc3c(N)ncnc32)[C@H](O)[C@@H]1O
- 7,8-dimethoxyflavone: CHEBI:192767; formula C17H14O4, charge 0; SMILES COc1ccc2c(=O)cc(-c3ccccc3)oc2c1OC
- S-adenosyl-L-homocysteine [S-adenosyl-L-homocysteine zwitterion]: CHEBI:57856; formula C14H20N6O5S, charge 0; SMILES Nc1ncnc2c1ncn2[C@@H]1O[C@H](CSCC[C@H]([NH3+])C(=O)[O-])[C@@H](O)[C@H]1O
- H(+) [hydron]: CHEBI:15378; formula H, charge 1; SMILES [H+]
Reaction SMILES (left to right): COC1=C(O)C2=C(C=C1)C(=O)C=C(C1=CC=CC=C1)O2.C[S+](CC[C@H]([NH3+])C(=O)[O-])C[C@H]1O[C@@H](N2C=NC3=C2N=CN=C3N)[C@H](O)[C@@H]1O>>COC1=C(OC)C2=C(C=C1)C(=O)C=C(C1=CC=CC=C1)O2.NC1=NC=NC2=C1N=CN2[C@@H]1O[C@H](CSCC[C@H]([NH3+])C(=O)[O-])[C@@H](O)[C@H]1O.[H+]
Status: approved, chemically balanced.

Enzymes curated in Swiss-Prot (1 proteins, 1 organisms):
- Mentha piperita (Peppermint) (Mentha aquatica x Mentha spicata): OMT2, 8-hydroxyquercetin 8-O-methyltransferase (Q6VMW0; physiological direction left-to-right; experimental; PMID:14697269)

Literature: PMID:14697269
